AT4G04320, malonyl-CoA decarboxylase (Arabidopsis thaliana)

Lipid-related gene in the LIPID MAPS Proteome Database (LMP010597). Gene ID 825752. UniProt F4JGB9, Q7Y1Z8.

Synonyms: T19B17.4; T19B17_4
GO function: malonyl-CoA decarboxylase activity (IEA)
GO process: fatty acid biosynthetic process (IEA)
Domains: Malonyl-CoA decarboxylase